EC 4.1.1.31: phosphoenolpyruvate carboxylase (BRENDA) (part 2 of 6)
Reaction: phosphate + oxaloacetate = phosphoenolpyruvate + HCO3-

Marczewski, W. Kinetic properties of phosphoenolpyruvate carboxylase from lupin nodules and roots (1989), Physiol. Plant., 76, 539-543.
Organisms: Lupinus luteus
Substrates and products: phosphoenolpyruvate + CO2 -> phosphate + oxaloacetate; phosphoenolpyruvate + HCO3- -> phosphate + oxaloacetate
Metals and ions: Mg2+ (activates)
Inhibitors (-): 2-oxoglutarate (inhibition of enzyme form PEPC I and PEPC II, no inhibition of enzyme form PEPC III); Asp (at pH 7.2, weak competitive inhibition for enzyme form PEPC I, strong competitive inhibition for enzyme form PEPC II and enzyme form PEPC III); Glu (inhibition of enzyme form PEPC I and PEPC II, no inhibition of enzyme form PEPC III); malate (competitive inhibitor of enzyme form PEPC I and enzyme form PEPC III, mixed-type inhibitor for enzyme form PEPC II); pyruvate (inhibition of enzyme form PEPC I and PEPC II, no inhibition of enzyme form PEPC III)
KM: 0.09 mM for phosphoenolpyruvate (enzyme form PEPC I); 0.15 mM for phosphoenolpyruvate (enzyme form PEPC III); 0.18 mM for phosphoenolpyruvate (enzyme form PEPC II); 0.25 mM for HCO3- (enzyme form PEPC I); 0.7 mM for HCO3- (enzyme form PEPC III); 0.9 mM for HCO3- (enzyme form PEPC II)
Source tissue: root (enzyme form PEPC III); root nodule (2 enzyme form: PEPC I and PEPC II)
Temperature optimum: 39 °C (enzyme form PEPC I); 43 °C (enzyme form PEPC II and enzyme form PEPC III)
Thermal stability: 50 °C (enzyme form PEPC I: complete inactivation after 15 s, enzyme forms PEPC II and PEPC III: complete inactivation after 25 s)

Denecke, M.; Schulz, M.; Fischer, C.; Schnabl, H. Partial purification and characterization of stomatal phosphoenolpyruvate carboxylase from Vicia faba (1993), Physiol. Plant., 87, 96-102.
Organisms: Vicia faba
Substrates and products: phosphoenolpyruvate + CO2 -> phosphate + oxaloacetate
Activators (+): glucose 6-phosphate (activates)
Inhibitors (-): malate
KM: 0.06 mM for phosphoenolpyruvate (pH 8.3); 0.35 mM for phosphoenolpyruvate (pH 7)
Source tissue: leaf epidermis (abaxial); mesophyll
Subunits: tetramer (4 * 110000, SDS-PAGE)
Molecular weight: 110000 Da (4 * 110000, SDS-PAGE); 450000 Da (gel filtration)
pH optimum: 7.6 (in presence of both 1 mM malate and 5 mM glucose 6-phosphate); 8-8.2 (with or without 1 mM malate or 5 mM glucose 6-phosphate)
Temperature optimum: 35 °C
Purification: partial

Outlaw, W.H. Kinetic properties of guard-cell phosphoenolpyruvate carboxylase (1990), Biochem. Physiol. Pflanz., 186, 317-325.
Organisms: Commelina communis, Embryophyta, Pisum sativum, Vicia faba
Substrates and products: phosphoenolpyruvate + CO2 -> phosphate + oxaloacetate [Vicia faba, Pisum sativum, Embryophyta, Commelina communis]
Source tissue: guard cell [Vicia faba, Pisum sativum, Commelina communis]; guard cell (discussion of the role of the enzyme in stomatal function) [Embryophyta]

Ogawa, N.; Kai, T.; Yabuta, N.; Izui, K. Phosphoenolpyruvate carboxylase of maize leaves: an improved method for purification and reduction of the inhibitory effect of malate by ethylene glycol and bicarbonate (1997), Plant Cell Physiol., 38, 76-80.
Organisms: Zea mays
Substrates and products: phosphoenolpyruvate + CO2 -> phosphate + oxaloacetate
Inhibitors (-): malate (reduction of the inhibitory effect by ethylene glycol and bicarbonate)
Specific activity: 11 µmol/min/mg (dark-adapted enzyme form); 21 µmol/min/mg (a light-adapted enzyme form)
Source tissue: leaf
Purification: a dark-adapted enzyme form and a light-adapted enzyme form

Parvathi, K.; Bhagwat, A.S.; Raghavendra, A.S. Modulation by bicarbonate of catalytic and regulatory properties of C4 phosphoenolpyruvate carboxylase from Amaranthus hypochondriacus: desensitization to malate and glucose 6-phosphate and sensitization to Mg2+ (1998), Plant Cell Physiol., 39, 1294-1298.
Organisms: Amaranthus hypochondriacus
Natural substrates and products: Phosphoenolpyruvate + CO2 -> ? (key enzyme mediating the primary carbon assimilation)
Substrates and products: phosphoenolpyruvate + CO2 -> phosphate + oxaloacetate
Metals and ions: Mg2+ (activates); Mg2+ (desensitization by bicarbonate)
Activators (+): glucose 6-phosphate (desensitization by bicarbonate)
Inhibitors (-): malate (desensitization by bicarbonate)
Source tissue: leaf

Dong, L.Y.; Masuda, T.; Kawamura, T.; Hata, S.; Izui, K. Cloning, expression and characterization of a root-form phosphoenolpyruvate carboxylase from Zea mays: comparison with the C4-form enzyme (1998), Plant Cell Physiol., 39, 865-873.
Organisms: Zea mays
Protein: 3 enzyme forms: root-form PEPC, C4-form PEPC, C3-housekeeping form PEPC
Natural substrates and products: Phosphoenolpyruvate + CO2 -> ? (three PEPC isoforms: one is the C4-form PEPC, which plays a cardinal role in the initial CO2-fixation of C4 photosynthesis by capturing atmospheric CO2 into C4-dicarboxylic acids, the second one is a C3-housekeeping PEPC, which plays anaplerotic roles by replenishing C4-dicarboxylic acids in the citric acid cycle for synthesis of cell constituents, the root-form PEPC plays various anaplerotic roles, including providing the carbon skeletons for nitrogen assimilation, pH maintenance, and osmolarity regulation)
Substrates and products: phosphoenolpyruvate + CO2 -> phosphate + oxaloacetate
Metals and ions: phosphate (the enzyme from root is phosphorylated by both mammalian cAMP-dependent protein kinase and maize leaf protein kinase, the phosphorylated enzyme is less sensitive to malate)
Inhibitors (-): malate (the phosphorylated enzyme is less sensitive to malate)
Source tissue: root
pH optimum: 8 (root-form PEPC and C4-form PEPC)
pH range: 7-8 (pH 7.0: 90% of maximal activity of the root-form PEPC, 40% of maximal activity of the C4-form PEPC)
Cloning: root enzyme

Walker, G.H.; Edwards, G.E. Tautomerization of oxaloacetate and inhibition of maize leaf phosphoenolpyruvate carboxylase (1991), Phytochemistry, 30, 751-756.
Organisms: Zea mays
Substrates and products: phosphoenolpyruvate + CO2 -> phosphate + oxaloacetate
Activators (+): glucose 6-phosphate; Gly; glycerol (activates); His (stimulates)
Inhibitors (-): malate; oxaloacetate
Source tissue: leaf

Notton, B.A.; Blanke, M.M. Phosphoenolpyruvate carboxylase in Avocado fruit: purification and properties (1993), Phytochemistry, 33, 1333-1337.
Organisms: Persea americana
Substrates and products: phosphoenolpyruvate + CO2 -> phosphate + oxaloacetate
Activators (+): glucose 6-phosphate (stimulates)
Source tissue: pericarp (pre-climacteric fruit)
pH optimum: 7.8

Meyer, C.R.; Willeford, K.O.; Wedding, R.T. Regulation of phosphoenolpyruvate carboxylase from Crassula argentea: effect of incubation with ligands and dilution on oligomeric state, activity, and allosteric properties (1991), Arch. Biochem. Biophys., 288, 343-349.
Organisms: Crassula argentea
Substrates and products: phosphoenolpyruvate + CO2 -> phosphate + oxaloacetate
Subunits: dilution induces a dissociation of the native tetramer to a less active dimer, preincubation of the dilute enzyme with phosphoenolpyruvate stabilizes the tetramer while the presence of malate induces dimer formation, glucose 6-phosphate induces tetramer formation of the dilute enzyme, both the substrate phosphoenolpyruvate and the activator glucose 6-phosphate stabilize the active tetramer via binding and interaction at an activator site separate from the active site; tetramer (4 * 100000, SDS-PAGE)
Molecular weight: 100000 Da (4 * 100000, SDS-PAGE); 400000 Da (native PAGE)

Duff, S.M.G.; Lepiniec, L.; Cretin, C.; Andreo, C.S.; Condon, S.A.; Sarath, G.; Vidal, J.; Gadal, P.; Chollet, R. An engineered change in the L-malate sensitivity of a site-directed mutant of Sorghum phosphoenolpyruvate carboxylase: the effect of sequential mutagenesis and S-carboxymethylation at position 8 (1993), Arch. Biochem. Biophys., 306, 272-276.
Organisms: Sorghum sp.
Substrates and products: phosphoenolpyruvate + CO2 -> phosphate + oxaloacetate
Variants: S8C (he S-carboxymethylated S8C mutant enzyme, in contrast to the SH-modified wild type protein, has an increased I0.5 value for L-malate similar to that of the phosphorylated Ser8 enzyme and the S8D mutant protein)
Purification: wild type and mutant enzymes S8C, and S8D

Pacquit, V.; Santi, S.; Cretin, C.; Bui, V.L.; Vidal, J.; Gadal, P. Production and properties of recombinant C3-type phosphoenolpyruvate carboxylase from Sorghum vulgare: in vitro phosphorylation by leaf and root PyrPC protein serine kinase (1993), Biochem. Biophys. Res. Commun., 197, 1415-1423.
Organisms: Sorghum bicolor
Substrates and products: phosphoenolpyruvate + CO2 -> phosphate + oxaloacetate
Subunits: x * 109000, calculation from nucleotide sequence; x * 110000, SDS-PAGE
Molecular weight: 109000 Da (x * 109000, calculation from nucleotide sequence); 110000 Da (x * 110000, SDS-PAGE)
Cloning: expression in Escherichia coli
Purification: recombinant enzyme

Nakamura, T.; Minoguchi, S.; Izui, K. Purification and characterization of recombinant phosphoenolpyruvate carboxylase of Thermus sp. (1996), J. Biochem., 120, 518-524.
Organisms: Thermus sp.
Substrates and products: phosphoenolpyruvate + CO2 -> phosphate + oxaloacetate
Cofactors: acetyl-CoA (strongly dependent on the allosteric activator)
Inhibitors (-): ADP; Asp; ATP; fructose 1,6-diphosphate; glucose 6-phosphate; GTP; guanidine hydrochloride; malate; phosphate
Specific activity: 29.4 µmol/min/mg
Subunits: tetramer (4 * 100000, SDS-PAGE)
Molecular weight: 100000 Da (4 * 100000, SDS-PAGE); 400000 Da (gel filtration)
pH optimum: 8.6 (at 30°C)
Temperature optimum: 70 °C (in presence of 0.3 M acetyl-CoA and 2 mM phosphoenolpyruvate)
Temperature range: 50-80 °C (about 50% of maximal activity at 50°C and 80°C)
Thermal stability: 85 °C (half-life: 85 min); 90 °C (half-life: 110 min); 95 °C (half-life: 50 min)
Cloning: expression in Escherichia coli

Mujica-Jimenez, C.; Castellanos-Martinez, A.; Munoz-Clares, R.A. Studies of the allosteric properties of maize leaf phosphoenolpyruvate carboxylase with the phosphoenolpyruvate analog phosphomycin as activator (1998), Biochim. Biophys. Acta, 1386, 132-144.
Organisms: Zea mays
Natural substrates and products: Phosphoenolpyruvate + CO2 -> ? (key enzyme in CO2 assimilation pathway of C4 and CAM plants)
Substrates and products: phosphoenolpyruvate + CO2 -> phosphate + oxaloacetate
Activators (+): 1,2-Epoxypropylphosphonic acid
Inhibitors (-): Mg-(1,2-epoxypropylphosphonic acid) complex
Source tissue: leaf

Mehta, M.; Saharan, M.R.; Singh, R. Purification and characterization of phosphoenolpyruvate carboxylase from developing seed of Brassica (1995), J. Plant Biochem. Biotechnol., 4, 11-16.
Organisms: Brassica rapa subsp. oleifera
Substrates and products: phosphoenolpyruvate + CO2 -> phosphate + oxaloacetate; phosphoenolpyruvate + HCO3- -> phosphate + oxaloacetate
Metals and ions: Mg2+ (absolute requirement for divalent cation is satisfied by Mg2+)
Activators (+): glucose 6-phosphate
Inhibitors (-): ATP; Cd2+ (5 mM, in presence of 5 mM Mg2+); Co2+ (5 mM, in presence of 5 mM Mg2+); Hg2+ (5 mM, in presence of 5 mM Mg2+); malate; Ni2+ (weak); oxaloacetate; Zn2+ (5 mM, in presence of 5 mM Mg2+)
KM: 0.104 mM for HCO3-; 0.125 mM for phosphoenolpyruvate
Specific activity: 7.68 µmol/min/mg
Source tissue: seed (developing)

Kai, Y.; Matsumura, H.; Inoue, T.; Terada, K.; Nagara, Y.; Yoshinaga, T.; Kihara, A.; Tsumura, K.; Izui, K. Three-dimensional structure of phosphoenolpyruvate carboxylase: a proposed mechanism for allosteric inhibition (1999), Proc. Natl. Acad. Sci. USA, 96, 823-828.
Organisms: Escherichia coli
Protein: ppc (P00864) (ppc (P00864): wild type and mutant enzymes Arg703Gly and Arg703Gly/Arg704Gly)
Substrates and products: phosphoenolpyruvate + CO2 -> phosphate + oxaloacetate; phosphoenolpyruvate + HCO3- -> phosphate + oxaloacetate
Metals and ions: Mg2+ (Km: 1.5 mM); Mg2+ (activates)
KM: 0.1 mM for HCO3- (wild type enzyme); 0.19 mM for CO2 (wild-type enzyme); 0.19 mM for phosphoenolpyruvate (wild-type enzyme); 0.19 mM for phosphoenolpyruvate (wild type enzyme, and mutant enzyme Arg703Gly/Arg704Gly); 0.29 mM for phosphoenolpyruvate (mutant enzyme Arg703Gly); 0.55 mM for HCO3- (mutant enzyme Arg703Gly); 6.5 mM for HCO3- (mutant enzyme Arg703Gly/Arg704Gly)
kcat: 540 s-1 for phosphoenolpyruvate (wild-type enzyme)
Variants: R438C (Arg438Cys has an increased tendency to dissociate into dimers. Mutant enzyme Arg703Gly shows a 5fold decreased turnover number compared to the wild type enzyme); R703G/R703G (mutant enzyme Arg703Gly/Arg704Gly shows a 20fold decreased turnover number compared to the wild type enzyme)
Crystal structure: PEPC complexed with L-Asp, at 2.8 A resolution; three-dimensional structure of the enzyme complexed with the allosteric inhibitor L-Asp, determined by X-ray diffraction at 2.8 A resolution
Names used: PEPC

Bramwell, H.; Nimmo, H.G.; Hunter, I.S.; Coggins, J.R. Phosphoenolpyruvate carboxylase from Streptomyces coelicolor A3(2): purification of the enzyme, cloning of the ppc gene and over-expression of the protein in a streptomycete (1993), Biochem. J., 293, 131-136.
Organisms: Streptomyces coelicolor, Streptomyces coelicolor A3(2)
Substrates and products: phosphoenolpyruvate + CO2 -> phosphate + oxaloacetate [Streptomyces coelicolor, Streptomyces coelicolor A3(2)]
Specific activity: 42.9 µmol/min/mg [Streptomyces coelicolor]
Subunits: x * 43000, SDS-PAGE [Streptomyces coelicolor]
Molecular weight: 43000 Da (x * 43000, SDS-PAGE) [Streptomyces coelicolor]
Cloning: subcloned into the streptomycete high-copy-number plasmid vector pIJ486 and transferred into Streptomyces lividans [Streptomyces coelicolor]

McNaughton, G.A.L.; Fewson, C.A.; Wilkins, M.B.; Nimmo, H.G. Purification, oligomerization state and malate sensitivity of maize leaf phosphoenolpyruvate carboxylase (1989), Biochem. J., 261, 349-355.
Organisms: Zea mays
Substrates and products: phosphoenolpyruvate + CO2 -> phosphate + oxaloacetate
Inhibitors (-): malate
Specific activity: 20.8 µmol/min/mg
Source tissue: leaf
Subunits: concentration-dependent dissociation of tetrameric into dimeric forms
Molecular weight: 260000 Da (enzyme from darkened leaf extract, dimer, gel filtration); 285000 Da (enzyme from illuminated leaf extract, dimer, gel filtration); 410000 Da (enzyme from darkened leaf extract, tetramer, gel filtration); 420000 Da (enzyme from illuminated leaf extract, tetramer, gel filtration)
Storage: -20°C, stable for several weeks

Loiseau, P.M.; Gayral, P.; Peter, F. Purification and properties of phosphoenolpyruvate carboxylase from Molinema dessetae (nematoda: filarioidea) (1993), Parasitology, 106, 55-61.
Organisms: Molinema dessetae
Natural substrates and products: Phosphoenolpyruvate + CO2 -> ? (enzyme at the branchpoint of glycolysis and Krebs cycle)
Substrates and products: phosphoenolpyruvate + CO2 -> phosphate + oxaloacetate (enzyme does not catalyze the reverse reaction); phosphoenolpyruvate + HCO3- -> phosphate + oxaloacetate
Metals and ions: Mg2+ (Mg2+ or Mn2+ required); Mn2+ (Mg2+ or Mn2+ required)
Inhibitors (-): Cd2+; Cu2+; Fe2+; Zn2+
KM: 1.6 mM for HCO3-; 2.38 mM for phosphoenolpyruvate
Specific activity: 14.55 µmol/min/mg
Subunits: x * 64000, SDS-PAGE in presence of 2-mercaptoethanol
Molecular weight: 64000 Da (x * 64000, SDS-PAGE in presence of 2-mercaptoethanol)
pH optimum: 5.8

Charles, A.M.; Sykora, Y. Purification and characterization of the phosphoenolpyruvate carboxylase from the facultative chemolithotroph Thiobacillus novellus (ATCC 8093) (1992), Antonie van Leeuwenhoek, 62, 155-165.
Organisms: Starkeya novella
Protein: strain ATCC 90893
Natural substrates and products: Phosphoenolpyruvate + CO2 -> ? (function is probably anaplerotic)
Substrates and products: phosphoenolpyruvate + CO2 -> phosphate + oxaloacetate; phosphoenolpyruvate + HCO3- -> phosphate + oxaloacetate
Cofactors: acetyl-CoA (activates)
Metals and ions: Cd2+ (28% of the activation with Mg2+); Co2+ (30% of the activation with Mg2+); Mg2+ (divalent cation required, Mg2+ is the best activator); Mn2+ (68% of the activation with Mg2+. At suboptimal concentrations of phosphoenolpyruvate and HCO3-, Mn2+ is more effective than Mg2+)
Activators (+): acetoacetyl-CoA (activates); butyryl-CoA (activates); heptanoyl-CoA (activates); hexanoyl-CoA (activates); propionyl-CoA (activates); succinyl-CoA (activates); valeryl-CoA (activates)
KM: 0.11 mM for HCO3-; 0.64 mM for phosphoenolpyruvate
Specific activity: 51.09 µmol/min/mg
Subunits: tetramer (4 * 95000, SDS-PAGE)
Molecular weight: 95000 Da (4 * 95000, SDS-PAGE); 360000 Da (gel filtration)
pH optimum: 8
Storage: -20°C, 0.04 M Tris/HCl buffer, pH 7.8, 2.0 mM dithiothreitol, 2.0 mM MgCl2, 1.0 mM EDTA, 20% glycerol, 1.0 mM Pro, stable for at least 4 weeks

Svensson, P.; Bläsing, O.E.; Westhoff, P. Evolution of the enzymatic characteristics of C4 phosphoenolpyruvate carboxylase. A comparison of the orthologous PPCA phosphoenolpyruvate carboxylases of Flaveria trinervia (C4) and Flaveria pringlei (C3) (1997), Eur. J. Biochem., 246, 452-460.
Organisms: Flaveria pringlei, Flaveria trinervia
Substrates and products: phosphoenolpyruvate + CO2 -> phosphate + oxaloacetate [Flaveria trinervia, Flaveria pringlei]
Activators (+): glucose 6-phosphate [Flaveria trinervia, Flaveria pringlei]
Inhibitors (-): malate [Flaveria pringlei, Flaveria trinervia]
Cloning: expression in Escherichia coli [Flaveria trinervia]

Dong, L.Y.; Hata, S.; Izui, K. High-level expression of maize C4-type phosphoenolpyruvate carboxylase in Escherichia coli and its rapid purification (1997), Biosci. Biotechnol. Biochem., 61, 545-546.
Organisms: Zea mays
Substrates and products: phosphoenolpyruvate + CO2 -> phosphate + oxaloacetate
Activators (+): Gly
Inhibitors (-): malate
Cloning: expression in Escherichia coli as a fusion protein, the extra 159 amino acid residues fused at the N-terminus of the enzyme protein have no effect on catalytic and regulatory properties

Sadaie, M.; Nagano, T.; Suzuki, T.; Shinoyama, H.; Fujii, T. Some properties and physiological roles of phosphoenolpyruvate carboxylase in Rhodopseudomonas sp. No. 7 grown on ethanol under anaerobic-light conditions (1997), Biosci. Biotechnol. Biochem., 61, 625-630.
Organisms: Rhodopseudomonas sp., Rhodopseudomonas sp. No.7, Rhodopseudomonas sp. No. 7
Substrates and products: phosphoenolpyruvate + CO2 -> phosphate + oxaloacetate [Rhodopseudomonas sp., Rhodopseudomonas sp. No. 7, Rhodopseudomonas sp. No.7]; phosphoenolpyruvate + HCO3- -> phosphate + oxaloacetate [Rhodopseudomonas sp., Rhodopseudomonas sp. No. 7, Rhodopseudomonas sp. No.7]
Cofactors: acetyl-CoA [Rhodopseudomonas sp.]
Metals and ions: Mg2+ (Mg2+ or Mn2+ required) [Rhodopseudomonas sp.]; Mn2+ (Mg2+ or Mn2+ required) [Rhodopseudomonas sp.]
Activators (+): dioxane [Rhodopseudomonas sp.]; ethanol (activates) [Rhodopseudomonas sp.]
Inhibitors (-): ADP [Rhodopseudomonas sp.]; Asp [Rhodopseudomonas sp.]; ATP [Rhodopseudomonas sp.]; GTP [Rhodopseudomonas sp.]
KM: 0.23 mM for phosphoenolpyruvate (in presence of 0.04 mM acetyl-CoA) [Rhodopseudomonas sp.]; 1.7 mM for HCO3- (in presence of 0.04 mM acetyl-CoA) [Rhodopseudomonas sp.]; 3.7 mM for HCO3- [Rhodopseudomonas sp.]; 5 mM for phosphoenolpyruvate [Rhodopseudomonas sp.]
Specific activity: 48.6 µmol/min/mg [Rhodopseudomonas sp.]
Source tissue: culture condition:acetate-grown cell (grown photoanaerobically) [Rhodopseudomonas sp.]; culture condition:ethanol-grown cell (grown photoanaerobically) [Rhodopseudomonas sp.]
Subunits: tetramer (4 * 102000, SDS-PAGE) [Rhodopseudomonas sp.]
Molecular weight: 102000 Da (4 * 102000, SDS-PAGE) [Rhodopseudomonas sp.]; 400000 Da (gel filtration) [Rhodopseudomonas sp.]
pH optimum: 9 [Rhodopseudomonas sp.]
Temperature optimum: 50 °C [Rhodopseudomonas sp.]
Thermal stability: 45 °C (rapid decrease of activity above) [Rhodopseudomonas sp.]
Storage: -20°C, little loss of activity after 8 months [Rhodopseudomonas sp.]

Yoshida, T.; Tanaka, Y.; Mitsunaga, T.; Izumi, Y. CoASAc-independent phosphoenolpyruvate carboxylase from an obligate methylotroph Hyphomicrobium methylovorum GM2 - purification and characterization (1995), Biosci. Biotechnol. Biochem., 59, 140-142.
Organisms: Hyphomicrobium methylovorum
Substrates and products: phosphoenolpyruvate + CO2 -> phosphate + oxaloacetate
Cofactors: acetyl-CoA (no effect); NADPH (activates)
Metals and ions: Co2+ (18% of the activation with Mg2+); Fe2+ (12% of the activation with Mg2+); Mg2+ (divalent cation required, Mg2+ is the best activator); Mn2+ (23% of the activation with Mg2+)
Inhibitors (-): Ag+; Asp; ATP; Cd2+; citrate; Cu2+; Fe2+; glycerate; glyoxylate; malate; Ni2+; PCMB; succinate; Zn2+
Specific activity: 104 µmol/min/mg
Subunits: tetramer (4 * 88000, SDS-PAGE)
Molecular weight: 88000 Da (4 * 88000, SDS-PAGE); 389000 Da (gel filtration)
Thermal stability: 25 °C (30 min, pH 7, no loss of activity); 30 °C (30 min, pH 7, 15% loss of activity); 35 °C (30 min, 40% loss of activity); 40 °C (30 min, pH 7, 89% loss of activity); 45 °C (30 min, pH 7, complete loss of activity)

Pairoba, C.F.; Colombo, S.L.; Andreo, C.S. Flavonoids as inhibitors of NADP-malic enzyme and PEP carboxylase from C4 plants (1996), Biosci. Biotechnol. Biochem., 60, 779-783.
Organisms: Amaranthus viridis
Substrates and products: phosphoenolpyruvate + CO2 -> phosphate + oxaloacetate
Inhibitors (-): baicalein; Baicalin; fisetin; kaempferol; morin; myricetin; quercetin; quercitrin; rutin

Koizumi, N.; Sato, F.; Yamada, Y. Bacterial production and purification of phosphorylatable phosphoenolpyruvate carboxylase from tobacco (1996), Biosci. Biotechnol. Biochem., 60, 2089-2091.
Organisms: Nicotiana tabacum
Substrates and products: phosphoenolpyruvate + CO2 -> phosphate + oxaloacetate
Specific activity: 28.5 µmol/min/mg
Subunits: x * 110000, SDS-PAGE
Molecular weight: 110000 Da (x * 110000, SDS-PAGE)
Cloning: expression in Escherichia coli

Salahas, G.; Cormas, E.; Zervoudakis, G. Cold inactivation of phosphoenolpyruvate carboxylase and pyruvate orthophosphate dikinase from the C4 perennial plant Atriplex halimus (2002), Russ. J. Plant Physiol., 49, 211-215.
Organisms: Atriplex halimus
Substrates and products: phosphoenolpyruvate + CO2 -> phosphate + oxaloacetate
Thermal stability: 10 mM Mg2+ stabilizes the enzyme against cold inactivation. At low Mg2+ concentrations, 4 mM, the enzyme is strongly protected by phosphoenolpyruvate, glucose-6-phosphate, and, partially, by L-malate; 45 min, 70% loss of activity without addition of stabilizing agent, 14% loss of activity in presence of 10 mM MgCl2, 8% loss of activity in presence of 4 mM phosphoenolpyruvate, 73% loss of activity in presence of 5 mM pyruvate, 41% loss of activity in presence of 6 mM L-malate, 5% loss of activity in presence of 10 mM glucose-6-phosphate; 24 °C (45 min, 12% loss of activity without addition of stabilizing agent, 1% loss of activity in presence of 10 mM MgCl2, no loss of activity in presence of 4 mM phosphoenolpyruvate, 17% loss of activity in presence of 5 mM pyruvate, no loss of activity in presence of 6 mM L-malate, no loss of activity in presence of 10 mM glucose-6-phosphate)
Stability: 10 mM Mg2+ stabilizes the enzyme against cold inactivation. At low Mg2+ concentrations, 4 mM, the enzyme is strongly protected by phosphoenolpyruvate, glucose-6-phosphate, and, partially, by L-malate
Names used: PEPC; Phosphoenolpyruvate carboxylase

Rivoal, J.; Turpin, D.H.; Plaxton, W.C. In vitro phosphorylation of phosphoenolpyruvate carboxylase from the green alga Selenastrum minutum (2002), Plant Cell Physiol., 43, 785-792.
Organisms: Monoraphidium minutum
Protein: green alga
Natural substrates and products: phosphoenolpyruvate + HCO3- => phosphate + oxaloacetate
Substrates and products: phosphoenolpyruvate + HCO3- -> phosphate + oxaloacetate
Metals and ions: Mg2+ (p102 phosphorylation is absolutely dependent upon the presence of MgCl2)
Inhibitors (-): microcystin-LR (PEPC2); NaF (PEPC2)
Subunits: homotetramer (4 * 102000, isoform PEPC1, SDS-PAGE)
Molecular weight: 102000 Da (4 * 102000, isoform PEPC1, SDS-PAGE)
pH optimum: 7-9 (p102kinase)
Names used: PEPC; PEPC(p102)kinase; PEPC1; PEPC2; Phosphoenolpyruvate carboxylase; S.minutum PEPC1

Matsumura, H.; Nagata, T.; Terada, M.; Shirakata, S.; Inoue, T.; Yoshinaga, T.; Ueno, Y.; Saze, H.; Izui, K.; Kai, Y. Crystallization and preliminary X-ray diffraction studies of C4-form phosphoenolpyruvate carboxylase from maize (1999), Acta Crystallogr. Sect. D, 55, 1937-1938.
Organisms: Zea mays
Natural substrates and products: phosphoenolpyruvate + CO2 -> phosphate + oxaloacetate (key enzyme in fixation of atmospheric CO2 in C4 and crassulacean acid metabolism)
Substrates and products: phosphoenolpyruvate + CO2 => phosphate + oxaloacetate
Source tissue: leaf
Crystal structure: hanging-drop vapour-diffusion method with PEG 8000 as precipitant at pH 7.5. the crystals belong to space group C222(1), with unit-cell dimensions a = 160.2, b = 175.6, c = 255.5 A, and diffract to 3.2 A resolution

Tovar-Mendez, A.; Munoz-Clares, R.A. Kinetics of phosphoenolpyruvate carboxylase from Zea mays leaves at high concentration of substrates (2001), Biochim. Biophys. Acta, 1546, 242-252.
Organisms: Zea mays
Activators (+): phosphoenolpyruvate (free, allosteric activator)
Inhibitors (-): Mg2+ (free, non-competitive. Substrate inhibition by Mg-phosphoenolpyruvate is caused by inhibition by high Mg2+ and ionic strength)
Source tissue: leaf

Hamel, N.; Simon, J.P. Molecular forms and kinetic properties of phosphoenolpyruvate carboxylase from barnyard grass (Echinochloa crus-galli (L.) Beauv.: Poaceae) (2000), Can. J. Bot., 78, 619-628.
Organisms: Echinochloa crus-galli
Substrates and products: phosphoenolpyruvate + CO2 -> phosphate + oxaloacetate
Specific activity: 18.85 µmol/min/mg
Subunits: tetramer (4 * 100000, SDS-PAGE)
Molecular weight: 100000 Da (4 * 100000, SDS-PAGE); 400000 Da (non-denaturing PAGE)
pI: 4.9 (isoelectric focusing)
Purification: partial
Names used: PEPC

Moraes, T.F.; Plaxton, W.C. Purification and characterization of phosphoenolpyruvate carboxylase from Brassica napus (rapeseed) suspension cell cultures: implications for phosphoenolpyruvate carboxylase regulation during phosphate starvation, and the integration of glycolysis with nitrogen assimilation (2000), Eur. J. Biochem., 267, 4465-4476.
Organisms: Brassica napus
Substrates and products: phosphoenolpyruvate + CO2 -> phosphate + oxaloacetate
Metals and ions: Mg2+ (absolute dependence for a divalent cation, Km: 0.084 mM)
Activators (+): glucose 6-phosphate (activates)
Inhibitors (-): DL-isocitrate; L-Asp; L-Glu; L-malate; quercetin; rutin
KM: 0.08 mM for phosphoenolpyruvate (pH 8.4, 24°C, pH 7.3, 24°C, enzyme from cells grown in presence of phosphate or in absence of phosphate, assay in presence of glycerol); 0.15 mM for phosphoenolpyruvate (pH 7.3, 24°C, pH 7.3, 24°C, enzyme from cells grown in absence of phosphate, assay in presence of glycerol); 0.15 mM for phosphoenolpyruvate (pH 8.4, 24°C, enzyme from cells grown in presence of phosphate, assay in absence of glycerol); 0.16 mM for phosphoenolpyruvate (pH 8.4, 24°C, enzyme from cells grown in absence of phosphate, assay in absence of glycerol); 0.17 mM for phosphoenolpyruvate (pH 7.3, 24°C, pH 7.3, 24°C, enzyme from cells grown in presence of phosphate, assay in presence of glycerol); 0.41 mM for phosphoenolpyruvate (pH 7.3, 24°C, enzyme from cells grown in presence of phosphate, assay in absence of glycerol); 0.42 mM for phosphoenolpyruvate (pH 7.3, 24°C, enzyme from cells grown in absence of phosphate, assay in absence of glycerol)
Specific activity: 37.2 µmol/min/mg
Source tissue: cell suspension culture
Post-translational modification: phosphoprotein (the enzyme may exist in a dephosphorylated form in cell grown in absence of phosphate and in cells grown in presence of phosphate)
Subunits: x * 104000, SDS-PAGE
Molecular weight: 104000 Da (x * 104000, SDS-PAGE); 440000 Da (gel filtration)
pH optimum: 8-9.5
pH range: 7.3-8.4 (activity at pH 7.3 is almost 80% of the activity at pH 8.4)
Names used: PEPC

Maralihalli, G.B.; Bhagwat, A.S. Limited proteolysis by trypsin influences activity of maize phosphoenolpyruvate carboxylase (2001), Indian J. Biochem. Biophys., 38, 361-367.
Organisms: Zea mays
Stability: inactivated by trypsin under non-catalytic conditions, resulting in a truncated enzyme having molecular mass of about 80000 Da. In presence of substrate very little inactivation is observed although the subunit molecular mass is reduced to 90000 Da
Names used: PEPC

Rivoal, J.; Trzos, S.; Gage, D.A.; Plaxton, W.C.; Turpin, D.H. Two unrelated phosphoenolpyruvate carboxylase polypeptides physically interact in the high molecular mass isoforms of this enzyme in the unicellular green alga Selenastrum minutum (2001), J. Biol. Chem., 276, 12588-12597.
Organisms: Monoraphidium minutum
Natural substrates and products: phosphoenolpyruvate + CO2 -> phosphate + oxaloacetate (the organism expresses, regulates and assembles divergent PEPC polypeptides. This probably serves an adaptive pupose by posing these organism for survival in different environments varying in nutrient content)
Substrates and products: phosphoenolpyruvate + CO2 -> phosphate + oxaloacetate
Subunits: 1 * 12500 + 6 * 60600 + 2 * 16600 + 2 * 10300, PEPC2, SDS-PAGE; tetramer (2 * 19900 + 3 * 27900 + 5 * 30600 + 4 * 21600, PEPC3, SDS-PAGE); tetramer (3 * 22100 + 2 * 14900 + 7 * 30900 + 8 * 32100, PEPC4, SDS-PAGE); tetramer (4 * 102000, PEPC1, SDS-PAGE)
Molecular weight: 10300 Da (1 * 12500 + 6 * 60600 + 2 * 16600 + 2 * 10300, PEPC2, SDS-PAGE); 12500 Da (1 * 12500 + 6 * 60600 + 2 * 16600 + 2 * 10300, PEPC2, SDS-PAGE); 14900 Da (3 * 22100 + 2 * 14900 + 7 * 30900 + 8 * 32100, PEPC4, SDS-PAGE); 16600 Da (1 * 12500 + 6 * 60600 + 2 * 16600 + 2 * 10300, PEPC2, SDS-PAGE); 19900 Da (2 * 19900 + 3 * 27900 + 5 * 30600 + 4 * 21600, PEPC3, SDS-PAGE); 21600 Da (2 * 19900 + 3 * 27900 + 5 * 30600 + 4 * 21600, PEPC3, SDS-PAGE); 22100 Da (3 * 22100 + 2 * 14900 + 7 * 30900 + 8 * 32100, PEPC4, SDS-PAGE); 27900 Da (2 * 19900 + 3 * 27900 + 5 * 30600 + 4 * 21600, PEPC3, SDS-PAGE); 30600 Da (2 * 19900 + 3 * 27900 + 5 * 30600 + 4 * 21600, PEPC3, SDS-PAGE); 30900 Da (3 * 22100 + 2 * 14900 + 7 * 30900 + 8 * 32100, PEPC4, SDS-PAGE); 32100 Da (3 * 22100 + 2 * 14900 + 7 * 30900 + 8 * 32100, PEPC4, SDS-PAGE); 60600 Da (1 * 12500 + 6 * 60600 + 2 * 16600 + 2 * 10300, PEPC2, SDS-PAGE); 102000 Da (4 * 102000, PEPC1, SDS-PAGE); 391000 Da (PEPC1, gel filtration); 984000 Da (PEPC2, gel filtration); 1186000 Da (PEPC3, gel filtration); 1590000 Da (PEPC4, gel filtration)
Names used: PEPC1; PEPC2; PEPC3

Blonde, J.D.; Plaxton, W.C. Structural and kinetic properties of high and low molecular mass phosphoenolpyruvate carboxylase isoforms from the endosperm of developing castor oilseeds (2003), J. Biol. Chem., 278, 11867-11873.
Organisms: Ricinus communis
Protein: L. Cv. Baker 296
Substrates and products: phosphoenolpyruvate + CO2 -> phosphate + oxaloacetate
Activators (+): D-fructose 6-phosphate (2 mM, 1.2fold increase of activity of PEPC2 at pH 7.3, activity of PEPC2 at pH 8 is nearly identical to activity without glucose 6-phosphate); D-glucose 1-phosphate (2 mM, 1.2fold increase of activity of PEPC2 at pH 7.3, activity of PEPC2 at pH 8 is nearly identical to activity without glucose 6-phosphate); D-glucose 6-phosphate (2 mM, 1.2fold increase of activity of PEPC2 at pH 7.3, activity of PEPC2 at pH 8 is nearly identical to activity without glucose 6-phosphate); D-glucose 6-phosphate (2 mM, 2fold increase of activity of PEPC1 at pH 7.3, 1.18fold increase in activity of PEPC1 at pH 8); fructose 6-phosphate (2 mM, 2fold increase of activity of PEPC1 at pH 7.3, 1.27fold increase in activity of PEPC1 at pH 8); glucose 1-phosphate (2 mM, 1.64fold increase of activity of PEPC1 at pH 7.3, 1.07fold increase in activity of PEPC1 at pH 8); glycerol 3-phosphate (2 mM, 1.2fold increase of activity of PEPC2 at pH 7.3, activity of PEPC2 at pH 8 is nearly identical to activity without glucose 6-phosphate); glycerol 3-phosphate (2 mM, 1.83fold increase of activity of PEPC1 at pH 7.3, 1.16fold increase in activity of PEPC1 at pH 8); malate (2 mM, 1.2fold increase of activity of PEPC2 at pH 7.3, activity of PEPC2 at pH 8 is nearly identical to activity without glucose 6-phosphate)
Inhibitors (-): ATP (2 mM, 65% decreases of activity of PEPC1 at pH 7.3, 13% decrease in activity of PEPC2 at pH 8); L-Asp (2 mM, 95% decreases of activity of PEPC1 at pH 7.3, 49% decrease in activity of PEPC2 at pH 8); L-Glu (2 mM, 96% decreases of activity of PEPC1 at pH 7.3, 22% decrease in activity of PEPC2 at pH 8); malate (2 mM, 96% decreases of activity of PEPC1 at pH 7.3, 59% decrease in activity of PEPC1 at pH 8)
KM: 0.06 mM for phosphoenolpyruvate (pH 8, PEPC1); 0.06 mM for phosphoenolpyruvate (pH 8, PEPC2); 0.12 mM for phosphoenolpyruvate (pH 7.3, PEPC1); 0.12 mM for phosphoenolpyruvate (pH 7.3, PEPC2)
Specific activity: 24.2 µmol/min/mg (PEPC1); 29.2 µmol/min/mg (PEPC2)
Subunits: octamer (4 * 107000 + 4 * 64000, PEPC2, SDS-PAGE); tetramer (4 * 107000, PEPC1, SDS-PAGE)
Molecular weight: 64000 Da (4 * 107000 + 4 * 64000, PEPC2, SDS-PAGE); 107000 Da (4 * 107000 + 4 * 64000, PEPC2, SDS-PAGE); 107000 Da (4 * 107000, PEPC1, SDS-PAGE); 410000 Da (gel filtration, PEPC1); 681000 Da (gel filtration, PEPC2)
pH optimum: 8 (PEPC2); 8.5 (PEPC1)
pH range: 6.5-9.5 (pH 6.5: about 35% of maximal activity, pH 9.5: about 75% of maximal activity, PEPC2); 7-9.6 (pH 7.0: about 60% of maximal activity, pH 9.5: about 90% of maximal activity, PEPC1)
Thermal stability: 30 °C (3 min, no loss of activity, PEPC1); 35 °C (3 min, 19% loss of activity, PEPC1); 40 °C (3 min, 25% loss of activity, PEPC1); 45 °C (3 min, 40% loss of activity, PEPC1); 45 °C (3 min, no loss of activity, PEPC2); 50 °C (3 min, 20% loss of activity, PEPC2); 50 °C (3 min, 82% loss of activity, PEPC1); 55 °C (3 min, complete loss of activity, PEPC1); 55 °C (3 min, complete loss of activity, PEPC2)
Names used: PEPC1; PEPC2